hsa-miR-338-5p 
Homo sapiens, miRTarBase

Content: experimentally tested microRNA to target interactions; genes are those of the organism named

Repressed targets with strong evidence (1):
- ID1 (inhibitor of DNA binding 1): Luciferase reporter assay, Western blotting, qRT-PCR (site GAGGAAAUUGCUUUGUAUUGUAUAUUACAAUGAUCACCGACUGAAAAUAUUGUU); PMID 31646712
